Working model shows that MET inhibitor inhibited the positive feedback loop between high STMN1 hepatocellular carcinoma (HCC) cells and hepatic stellate cells (HSC)
STMN1 upregulation mediates hepatocellular carcinoma and hepatic stellate cell crosstalk to aggravate cancer by triggering the MET pathway. Rui Zhang, et al. Cancer Sci. 2020 Feb;111(2):406-417. PMC7004522, F8

Working model shows that MET inhibitor inhibited the positive feedback loop between high STMN1 hepatocellular carcinoma (HCC) cells and hepatic stellate cells (HSC). STMN1 mediates intricate crosstalk between HCC and HSC by triggering the HGF/MET signal pathway. In the coculture system between HCC cells and HSC, HSC secreted more HGF and activated the MET pathway to increase STMN1 expression in HCC cells, and STMN1 subsequently promoted platelet‐derived growth factor homodimeric protein (PDGF‐BB) expression, which might facilitate HSC activation to acquire cancer‐associated fibroblast characteristics and further elevate hepatocyte growth factor (HGF) protein level. MET inhibitor crizotinib could block the MET pathway to effectively inhibit HCC‐HSC crosstalk and shrink tumor growth when both high STMN1 HCC cells and HSC were coinoculated in mice

Candidate Homo sapiens genes, from OCR of the figure and alias matching: HGF, STMN1, NDUFA13
